MNXR131171: 2',3'-cyclic-nucleotide 2'-phosphodiesterase

Reaction: RNA terminal-2',3'-cyclic-phosphate (MNXM741547) + H2O (WATER) = RNA 3'-terminal-phosphate (MNXM93895)
Mass and charge balanced.
EC numbers: 3.1.4.16 (2',3'-cyclic-nucleotide 2'-phosphodiesterase)

The same reaction in each source database:
- SABIO-RK 12223: H2O + RNA terminal-2',3'-cyclic-phosphate = RNA 3'-terminal-phosphate
